DAN4 (SGD:S000003912)
Organism: Saccharomyces cerevisiae S288C
Type: Gene Ontology causal activity model

Annotated activities:
- DAN4 has no recorded biological process [no data found: GO_REF:0000015]
- DAN4 has no recorded molecular function [no data found: GO_REF:0000015]
Other statements:
- DAN4 (located in cell periphery) [high throughput direct assay: PMID 26928762]
- DAN4 (located in fungal-type cell wall) [direct assay: PMID 10383953]